Enzyme: 3-dehydroquinate synthase II
EC 1.4.1.24
Class: Oxidoreductases > Acting on the CH-NH2 group of donors > With NAD+ or NADP+ as acceptor
Systematic name: 2-amino-3,7-dideoxy-D-threo-hept-6-ulosonate:NAD+ oxidoreductase (deaminating)
Also called: DHQ synthase II; MJ1249 (gene name); aroB' (gene name)

## Reaction
* 2-amino-3,7-dideoxy-D-threo-hept-6-ulosonate + H2O + NAD+ = 3-dehydroquinate + NH3 + NADH + H+

## Reactions in KEGG
* 2-Amino-3,7-dideoxy-D-threo-hept-6-ulosonic acid + H2O + NAD+ <=> 3-Dehydroquinate + Ammonia + NADH + H+ (R08569)

## Substrates
* 2-amino-3,7-dideoxy-D-threo-hept-6-ulosonate; H2O; NAD+

## Products
* 3-dehydroquinate; NH3; NADH; H+

## Pathways
* Phenylalanine, tyrosine and tryptophan biosynthesis (map00400)
* Metabolic pathways (map01100)
* Biosynthesis of secondary metabolites (map01110)

## Comment
* The enzyme, which was isolated from the archaeon Methanocaldococcus jannaschii, plays a key role in an alternative pathway for the biosynthesis of 3-dehydroquinate (DHQ), an intermediate of the canonical pathway for the biosynthesis of aromatic amino acids. The enzyme catalyses a two-step reaction - an oxidative deamination, followed by cyclization.

## Orthologs
* 3-dehydroquinate synthase II (K11646)

## History
* EC 1.4.1.24 created 2012

## References
* White RH. L-Aspartate semialdehyde and a 6-deoxy-5-ketohexose 1-phosphate are the precursors to the aromatic amino acids in Methanocaldococcus jannaschii. Biochemistry 43:7618-27 (2004) PMID:15182204
